Insulin-mediated activation of the ARF6-RAC1 axis in neurite outgrowth (Human)
GO-CAM causal activity model. Organism: Homo sapiens.
Gene products: APBB1, ARF6, INS, PRKCI

Activities in causal order:
1. hormone activity, enabled by INS [author statement without traceable support: PMID 14986111]
   occurs in: extracellular region [PMID 9667398]
   part of: positive regulation of neuron projection development [PMID 36250347]
   indirectly positively regulates (+) step 2 (PRKCI protein serine/threonine kinase activity) [author statement without traceable support: PMID 14986111]
2. protein serine/threonine kinase activity, enabled by PRKCI [direct assay: PMID 8226978]
   input: APBB1 [PMID 36250347]
   occurs in: cytosol (part of neuron) [PMID 11257119]
   part of: positive regulation of neuron projection development [PMID 36250347]
   directly positively regulates (+) step 3 (APBB1 molecular adaptor activity) [direct assay: PMID 8226978]
3. molecular adaptor activity, enabled by APBB1 [direct assay: PMID 36250347]
   input: ARF6 [PMID 24056087]
   occurs in: cytoplasm (part of neuron) [PMID 18468999]
   part of: positive regulation of neuron projection development [PMID 36250347]
   directly positively regulates (+) step 4 (ARF6 G protein activity) [direct assay: PMID 36250347]
4. G protein activity, enabled by ARF6 [direct assay: PMID 32103017]
   occurs in: cytosol (part of neuron) [PMID 32103017]
   part of: positive regulation of neuron projection development [PMID 36250347]